Compound: cis-Aconitate
KEGG compound C00417
Also called: cis-Aconitic acid

## Properties
- Formula: C6H6O6
- Exact mass: 174.0164
- Mol weight: 174.11

## Reactions
- Citrate <=> cis-Aconitate + H2O (R01325, EC 4.2.1.3)
- Isocitrate <=> cis-Aconitate + H2O (R01900, EC 4.2.1.3)
- cis-Aconitate <=> Itaconate + CO2 (R02243, EC 4.1.1.6)
- trans-Aconitate <=> cis-Aconitate (R02244, EC 5.3.3.7)

## Pathways
- Citrate cycle (TCA cycle) (map00020)
- Glyoxylate and dicarboxylate metabolism (map00630)
- C5-Branched dibasic acid metabolism (map00660)
- Carbon fixation pathways in prokaryotes (map00720)
- Biosynthesis of plant secondary metabolites (map01060)
- Biosynthesis of phenylpropanoids (map01061)
- Biosynthesis of terpenoids and steroids (map01062)
- Biosynthesis of alkaloids derived from shikimate pathway (map01063)
- Biosynthesis of alkaloids derived from ornithine, lysine and nicotinic acid (map01064)
- Biosynthesis of alkaloids derived from histidine and purine (map01065)
- Biosynthesis of alkaloids derived from terpenoid and polyketide (map01066)
- Biosynthesis of plant hormones (map01070)
- Metabolic pathways (map01100)
- Biosynthesis of secondary metabolites (map01110)
- Microbial metabolism in diverse environments (map01120)
- 2-Oxocarboxylic acid metabolism (map01210)

## Modules
- Glyoxylate cycle (M00012)
- Reductive citrate cycle (Arnon-Buchanan cycle) (M00173)
- Methylaspartate cycle (M00740)

## Classification
- Compounds with biological roles > Organic acids > Carboxylic acids > Tricarboxylic acids

## Cross-references
- CAS: 585-84-2
- PubChem: 3707
- ChEBI: 16383 32805
- KNApSAcK: C00001177
- J-GLOBAL: J37.488A
